FUB 349
Type: synthetic organic

Targets:
- H3 receptor [Hrh3] (antagonist; pKi 7.9; rat; PMID 11090094)
- H3 receptor [HRH3] (antagonist; pKi 8.7; human; PMID 11090094)
- H3 receptor [Hrh3] (antagonist; pKi 7.6-7.8; mouse; PMID 15341517)